Category: Juvenile psoriatic arthritis
Organism: Homo sapiens
Source: DisGeNet, disease

Members (129):
1. ACP3, ACRBP, ADCY7, ALOX12, ANKRD9, AOPEP, APOBEC3A, AQP9, AREG, AVL9, B4GALT5, BEND2, BLTP3B, BTG1, BTG3, C2orf88, C8B, C9orf72, CALD1, CAMSAP1, CD14, CD83, CD8B, CLU, CMTM2, CREM, CTLA4, CTTN, CXCL1, CXCR2, CXCR4, DAPK1, DDIT3, DUSP1, DUSP2, DUSP4, DYSF, EGF, EGR1, ELF2, ETNK1, ETV6, FAM20A, FAXDC2, FCGR1A, FCHSD2, FOS, FOSB, FOSL2, FOXP1
2. GADD45A, GMPR, GNG11, GP1BB, H2AC4, H2BC7, HBEGF, HERPUD2, HSPA6, IGF1R, IL1RN, ITGA2B, ITGB5, JMJD1C, JUN, KAT6B, KCNJ15, KLF4, KRAS, LILRA5, LPP, MAD1L1, MAFF, MAML2, MAP2, MAPK1, MEX3C, MIR22HG, MS4A4A, MSN, MTSS1, MYZAP, NDEL1, NR4A2, NR4A3, NRG1, OLR1, OSM, PACSIN2, PCYT1B, PER1, PGM5, PLAUR, PLK2, PLOD2, PROS1, R3HDM2, RASGEF1B, RBM47, RERE
3. RHOBTB1, RNF103, SH3BGRL2, SIK1, SIPA1L1, SLC11A1, SLC22A16, SLC2A3, SMAD3, STAB1, STAT3, STIM1, TCF7L2, TFDP1, TFPI, THBS1, TNFAIP6, TNFAIP8, TNFRSF10C, TNIK, TREML1, TTLL5, TUBB2A, UBE2E1, UBE3C, WASF3, WWOX, ZFAND3, ZFC3H1